A human disease entry

The disease described above: Familial skewed X-chromosome inactivation
KEGG disease H00994
Category: Chromosomal abnormality

X chromosome inactivation is the transcriptional silencing of the majority of genes on one of the two X chromosomes in mammalian females that equalizes the effective dosage of X-linked genes between XX females and XY males. Therefore mammalian females are mosaics for two cell populations with different X chromosomes active. Skewed X inactivation is defined as a pattern where the cells show a preferential inactivation of one X chromosome. The incidence of skewing is shown to be age dependent but in general, skewing does not have any biologic consequence. However, in cases of individuals with nonlethal mutated allele, degree of skewing is predisposing to genetic diseases such as hemophilia A. The key player is the X inactivation-specific transcript (XIST), an X-linked untranslated RNA that coats the inactive X-chromosome.

## Classification
  Human diseases in ICD-11 classification > 20 Developmental anomalies > Chromosomal anomalies, excluding gene mutations > Sex chromosome anomalies > LD51  Structural anomalies of chromosome X, excluding Turner syndrome

## Comment
  Hemophilia A is described in H00219.

## Cross-references
  ICD-11: LD51
  MeSH: C564716
  OMIM: 300087

## References
  Orstavik KH. X chromosome inactivation in clinical practice. Hum Genet 126:363-73 (2009) doi:10.1007/s00439-009-0670-5
  Orstavik KH. Skewed X inactivation in healthy individuals and in different diseases. Acta Paediatr Suppl 95:24-9 (2006) doi:10.1080/08035320600618783
  Cazzola M et al. Familial-skewed X-chromosome inactivation as a predisposing factor for late-onset X-linked sideroblastic anemia in carrier females. Blood 96:4363-5 (2000)
  Lyon MF. X-chromosome inactivation and human genetic disease. Acta Paediatr Suppl 91:107-12 (2002) doi:10.1111/j.1651-2227.2002.tb03120.x
  Migeon BR and Haisley-Royster C. Familial skewed X inactivation and X-linked mutations: unbalanced X inactivation is a powerful means to ascertain X-linked genes that affect cell proliferation. Am J Hum Genet 62:1555-7; author reply 1557-8 (1998) PMID:9585586
